Curated chemical-gene interactions, Comparative Toxicogenomics Database
Organism: Mus musculus

The compound results in increased expression of mRNA:
- Magea2, Usp17la (PMID 21743462)

The compound results in decreased methylation of promoter:
- Magea2 (PMID 21743462)

Effects on cell and tissue processes:
- the compound inhibits the reaction [Neomycin results in increased apoptotic process], in Organ of Corti, Hair Cells, Auditory (PMID 23429292)
- the compound results in increased cell differentiation, in Blood, Cell Line, Tumor (PMID 24532712)
- EHMT2 protein affects the reaction [the compound results in decreased cell population proliferation], in Blood, Cell Line, Tumor (PMID 24532712)
- the compound results in decreased cell population proliferation, in Blood, Cell Line, Tumor (PMID 24532712)
- the compound results in decreased histone H3-K9 dimethylation, in Mouse Embryonic Stem Cells (PMID 21743462)
- the compound results in increased release from viral latency, in Mouse Embryonic Stem Cells (PMID 21743462)

Compound: UNC 0638 (MeSH C561310)
